Compound: (4R,8E)-4-Hydroxysphing-8-enine ceramide
KEGG compound C21024

[Properties]
- Formula: C19H36NO4R

[Reactions]
- Phytoceramide + 2 Ferrocytochrome b5 + Oxygen + 2 H+ <=> (4R,8E)-4-Hydroxysphing-8-enine ceramide + 2 Ferricytochrome b5 + 2 H2O (R11009, EC 1.14.19.29)

[Comment]
- Generic compound in reaction hierarchy

[Cross-references]
- PubChem: 254741478
